Regulon: RbsR regulon
Species: Clostridium butyricum 5521
Database: RegPrecise 3
Biological process: Ribose utilization
Effector: Ribose
Regulator family: LacI
Regulator locus tag: CBY_2437
Regulog: RbsR - Clostridia-1
Regulator type: Transcription factor
Regulation mode: repressor
Size: 7 genes in 1 operons
Method: comparative genomics reconstruction; positions are relative to the first gene's start codon

Regulated operons:
- rbsD-rbsA-rbsC-rbsB-tal-tkt-rbsR. Site: TAATAGAAGCAGTTAAATTT at -120 (score 4.6). Genes: rbsD (CBY_2443): D-ribose pyranase (D-ribose mutarotase) (EC 5.5.1.n1); rbsA (CBY_2442): Ribose ABC transport system, ATP-binding protein RbsA (TC 3.A.1.2.1); rbsC (CBY_2441): Ribose ABC transport system, permease protein RbsC (TC 3.A.1.2.1); rbsB (CBY_2440): Ribose ABC transport system, periplasmic ribose-binding protein RbsB (TC 3.A.1.2.1); tal (CBY_2439): transaldolase; tkt (CBY_2438): transketolase; rbsR (CBY_2437): Ribose operon transcriptional regulator, LacI family.
